Relations of Homo sapiens PSG8 in Comparative Toxicogenomics Database, through Pathway Commons
Gene-to-gene relations here were derived automatically, often by joining two papers through a shared chemical. They need not mean that one gene acts on the other.

PSG8 has its expression controlled by INS [PMID 28628672].
PSG8 is affected by 3-isobutyl-1-methyl-7H-xanthine [PMID 28628672]; BKM120 [PMID 36139627]; N(alpha)-methyl-L-tryptophan [PMID 31054353]; aflatoxin B1 [PMID 27153756]; atrazine [PMID 18461179]; benzo[a]pyrene [PMID 27901495]; bis(2-ethylhexyl) phthalate [PMID 31163220]; dexamethasone [PMID 28628672]; ethylparaben [PMID 37690743]; indometacin [PMID 28628672]; propanal [PMID 26079696]; silicon dioxide [PMID 25895662]; sodium arsenite [PMID 29301061, 34032870]; sotorasib [PMID 36139627]; sulindac sulfide [PMID 12734198]; trametinib [PMID 36139627].